Reaction: Cyanide + 2-Naphthaldehyde <-> (2R)-Hydroxy-2-(naphthalen-2-yl)acetonitrile (SABIO-RK)

Eriobotrya japonica: (R)-mandelonitrile lyase (EC 4.1.2.10), B7VF77. Source: Purification and characterization of a novel (R)-hydroxynitrile lyase from Eriobotrya japonica (Loquat) (PMID 18540101).
  2-Naphthaldehyde + Cyanide => (2R)-Hydroxy-2-(naphthalen-2-yl)acetonitrile; tissue seed; cofactor FAD; rate law Michaelis-Menten; pH 4; concentration(Cyanide) 0.111 M, kcat 1160 s^-1, Km(2-Naphthaldehyde) 0.0011 M, concentration(2-Naphthaldehyde) 0.044 M, kcat/Km(2-Naphthaldehyde) 1.01e+05 M^-1 s^-1